Activation of metabotropic glutamate receptor leads to Inositol triphosphate receptor activation
Key event relationship 2703, AOP-Wiki
Upstream event: Activation of metabotropic glutamate receptor
Downstream event: Inositol triphosphate receptor activation

Part of:
- Calcium overload in dopaminergic neurons of the substantia nigra leading to parkinsonian motor deficits (AOP 464)